Redox-based post-translational modifications mediated by nitric oxide (NO)
Role of Glutathione in Cancer: From Mechanisms to Therapies. Luke Kennedy, et al. Biomolecules. 2020 Oct;10(10):1429. PMC7600400, Figure 3

Redox-based post-translational modifications mediated by nitric oxide (NO). Nitric oxide synthases (NOS) generates NO gas which reacts with thiol-containing molecules such as proteins and glutathione (GSH) to form S-nitrosothiols or S-nitrosoglutatione (GSNO), respectively. Shown are (A) Thioredoxin (Trx) pathway (blue) and (B) S-nitrosoglutathione reductase (GSNOR) pathway (green). GSNOR and TR catalyzes the denitrosation of protein nitrosothiols and GSNO. By reducing GSNO to GSSG and NH3, GSNOR indirectly controls the levels of S-nitrosothiols and associated signal transduction. Glutathione (GSSG) is reduced back to GSH by glutathione reductase (GSR) at the expense of NADPH. Similarly, Trx mediates denitrosation of protein nitrosothiols by releasing nitroxyl (HNO) group to form reduced thioredoxin at the expense of NADPH. HNO can diffuse and react in the surrounding environment. An imbalance in NO signaling can promote tumorigenesis and tumor progression.
